Pathway figure: Bioactive Compounds in Oxidative Stress-Mediated Diseases: Targeting the NRF2/ARE Signaling Pathway and Epigenetic Regulation
Paper: Bioactive Compounds in Oxidative Stress-Mediated Diseases: Targeting the NRF2/ARE Signaling Pathway and Epigenetic Regulation. Muthu Thiruvengadam, et al. Antioxidants (Basel). 2021 Dec;10(12):1859. PMC8698417, F3
Automatic matches of the figure's words to Homo sapiens gene names (unchecked): KEAP1, GABPA, NFE2L2, SOD1, SOD2, SOD3, NBEAL2, HMOX1

Caption: The effects of bioactive compounds in the activation of NRF2 pathways for cancer prevention.
